CHRNA7 homopentameric ligand-gated cation channel activated by Cytisine (Human).
Organism: Homo sapiens
Type: Gene Ontology causal activity model

Activities:
1. acetylcholine-gated monoatomic cation-selective channel activity, enabled by CHRNA7 [PMID 8145738]
   calcium(2+) => calcium(2+) (located in cytosol) [PMID 8145738]
   occurs in: postsynaptic membrane [PMID 21718690]
   part of: chemical synaptic transmission [PMID 8145738]
   small-molecule activator (+): choline

Gene products: CHRNA7